RASA3: pathway-derived functional interactions
Reactome functional interaction network. Organism: Homo sapiens.

- RASA3 is functionally linked, without direction, to [same complex, shared input] HRAS, KRAS, NRAS.